Combined miRNAs and transcription factor regulation of inflammation in wound healing
A Network Approach to Wound Healing. Tomasz Arodz, et al. Adv Wound Care (New Rochelle). 2013 Nov;2(9):499-509. PMC3816993, Figure 2

Combined miRNAs and transcription factor regulation of inflammation in wound healing. (a) The “seed” miRNA regulatory network built with data from of Roy and Sen.(b) Integrated regulatory network built by using Pathway Studio 9.0 software, which added three more miRNAs (highlighted in yellow), 13 transcription factors, 7 receptor proteins, and 5 other proteins and their relations. The proteins highlighted in blue and the miRNA in red represent the seed set. Relation colors: red, miRNA regulation; green, promoter binding; black, direct regulation; dotted line, indirect regulation. To see this illustration in color, the reader is referred to the web article at www.liebertpub.com/wound

Text mining of the figure suggests these Homo sapiens genes: DDIT3, NFKB1, CREB1, IRF1, ETS1, MIR9-1, CREBBP, NTF3, MIR146A, IRAK1, CCL2, IL10, JUN, TNF, TLR9, TRAF6, MIR155, MIRLET7C, IL6, REL, SP1, FAS, SP3, MIR21, ALB, FOS, TLR7, CAV1, E2F1, TLR4, MIR128-1, TGFBR1
